# The Pore-forming Guanosine-Bile Acid Conjugate (GBC) Family (TC 1.D.18)

Transporter Classification Database family. Class 1: Channels/Pores; subclass 1.D: Non-Ribosomally Synthesized Channels.

A ditopic guanosine-lithocholic acid conjugate forms discrete channels in planar phospholipid membranes. These pores are large, with nanoSiemen conductance levels, and stable, with 'open' times of seconds, distinguishing them from most synthetic channels, which typically conduct in the picosiemens range with millisecond lifetimes. Ma et al. (2008) propose that these large pores are due to the formation of G4-quartet superstructures within the membrane.

The reaction catalyzed by GBC is:

small molecules (in) → small molecules (out)